Aquaporins;Channels
Organism: Homo sapiens
Source: Almen2009, classes

Members (14):
AQP1, AQP10, AQP11, AQP12A, AQP12B, AQP2, AQP3, AQP4, AQP5, AQP6, AQP7, AQP8, AQP9, MIP